6-O-acetyl-alpha-D-GlcNAc-PP-Und (cpd47338) in ModelSEED biochemistry

formula C65H105NO13P2, charge -2, mass 1170.491; SMILES CC(=O)N[C@H]1[C@@H](OP(=O)([O-])OP(=O)([O-])OC/C=C(/C)CC/C=C(/C)CC/C=C(/C)CC/C=C(/C)CC/C=C(/C)CC/C=C(/C)CC/C=C(/C)CC/C=C(/C)CC/C=C(\C)CC/C=C(\C)CCC=C(C)C)O[C@H](COC(C)=O)[C@@H](O)[C@@H]1O; InChIKey LJPQRUQXQNBKNF-HDACEGIYSA-L

MetaCyc CPD-24429

Formed in:
- Acetyl-CoA + Undecaprenyl diphospho N-acetyl-glucosamine <=> CoA + 6-O-acetyl-alpha-D-GlcNAc-PP-Und (rxn59008)
Consumed in:
- dTDP-rhamnose + 6-O-acetyl-alpha-D-GlcNAc-PP-Und <=> H+ + dTDP + alpha-L-Rha-(1->3)-alpha-D-GlcNAc6Ac-PP-Und (rxn60072)